Text mining of the figure suggests these Homo sapiens genes: CTNNB1, MTOR, APC

Caption: Phytochemicals as anti-GI cancer agents: mode(s) of action, aberrant signaling pathways (Wnt/β-catenin, detoxification enzymes, cellular apoptosis, PI3K/AKT/mTOR, AMPK, MAPK, and NF-κB), and pathway components targeted by phytochemicals (highlighted in green). Phytochemicals have a wide range of anti-cancerous actions through which one could target multiple mechanisms. These phytochemicals can enhance or suppress (green and red lines, respectively) the mechanisms through several activities. (see text for detailed mode(s) of action for phytochemicals mentioned).
Paper: Phytochemicals and Gastrointestinal Cancer: Cellular Mechanisms and Effects to Change Cancer Progression. Raghad Khalid AL-Ishaq, et al. Biomolecules. 2020 Jan;10(1):105. PMC7022462, F2
Pathway figure: Phytochemicals and Gastrointestinal Cancer: Cellular Mechanisms and Effects to Change Cancer Progression
